MNXR132362: reaction in the MetaNetX namespace

Reaction: N-[(R)-3-Hydroxybutyryl]-6-aminohexanyl-D-leucyl-L-valyl-L-aspartyl-D-leucyl-L-leucyl-N-acetylcysteamine thioester + H2O = N-[(R)-3-Hydroxybutyryl]-6-aminohexanyl-D-leucyl-L-valyl-L-aspartyl-D-leucyl-L-leucine + N-acetylcysteamine
Not balanced or not checked.
EC numbers: 3.1.2

The same reaction in each source database:
- SABIO-RK 13818: H2O + N-[(R)-3-Hydroxybutyryl]-6-aminohexanyl-D-leucyl-L-valyl-L-aspartyl-D-leucyl-L-leucyl-N-acetylcysteamine thioester = N-Acetylcysteamine + N-[(R)-3-Hydroxybutyryl]-6-aminohexanyl-D-leucyl-L-valyl-L-aspartyl-D-leucyl-L-leucine
